Disease: Gabriele-de Vries syndrome
KEGG disease H02490
Category: Mental and behavioural disorder

Gabriele-de Vries syndrome (GADEVS) is an intellectual disability syndrome caused by mutations in YY1. YY1 encodes a multi-functional transcription factor involved in many regulatory processes.

Genes
* YY1 (YY1 transcription factor)

Networks
* Epigenetic regulation by Polycomb complexes (nt06523)

Classification
* Human diseases in ICD-11 classification > 06 Mental, behavioural or neurodevelopmental disorders > Neurodevelopmental disorders > 6A0Y  Other specified neurodevelopmental disorders
* Pathway-based classification of diseases > Replication, repair and transcription > nt06523  Epigenetic regulation by Polycomb complexes

Cross-references
* ICD-11: 6A0Y
* OMIM: 617557

References
* Gabriele M et al. YY1 Haploinsufficiency Causes an Intellectual Disability Syndrome Featuring Transcriptional and Chromatin Dysfunction. Am J Hum Genet 100:907-925 (2017) doi:10.1016/j.ajhg.2017.05.006
